IL22RA2 (Homo sapiens): relations recorded in Comparative Toxicogenomics Database
Gene-to-gene relations here were derived automatically, often by joining two papers through a shared chemical. They need not mean that one gene acts on the other.

IL22RA2 has its expression controlled by PPARA [PMID 19710929].
IL22RA2 is affected by Glyphosate [PMID 31295307]; Lactic Acid [PMID 30851411]; benzo[a]pyrene [PMID 27901495]; butanal [PMID 26079696]; cadmium atom [PMID 35301059]; disodium selenite [PMID 18175754]; hexamethylene diisocyanate [PMID 25445006]; nickel atom [PMID 25583101]; pirinixic acid [PMID 19710929].